UDP-2,3-diacetamido-2,3-dideoxy-α-D-mannuronate biosynthesis (PWY-7090)

Organism: Pseudomonas aeruginosa PAO1
Source: PAMDB

Proteins:
UDP-2-acetamido-2-dideoxy-d-ribo-hex-3-uluronic acid transaminase, wbpE (wbpE, PA3155)

Metabolites:
2-oxoglutarate; UDP-2-acetamido-2-deoxy-alpha-D-ribo-hex-3-uluronate; L-glutamate; acetyl-CoA; UDP-2-acetamido-3-amino-2,3-dideoxy-alpha-D-glucuronate; coenzyme+A; UDP-2,3-diacetamido-2,3-dideoxy-alpha-D-glucuronate; UDP-2,3-diacetamido-2,3-dideoxy-alpha-D-mannuronate; H2O; NAD+; UDP-N-acetyl-alpha-D-glucosamine; UDP-N-acetyl-alpha-D-glucosaminouronate; NADH; H+